Polypeptide chain elongation in Maricaulis maris (strain MCS10) (Caulobacter maris)

Class: Protein biosynthesis

Member: Elongation factor P, gene efp (Mmar10_2589), UniProt Q0ALG8
  Location: Cytoplasm
  Function: Involved in peptide bond synthesis. Stimulates efficient translation and peptide-bond synthesis on native or reconstituted 70S ribosomes in vitro. Probably functions indirectly by altering the affinity of the ribosome for aminoacyl-tRNA, thus increasing their reactivity as acceptors for peptidyl transferase.
  Evidence for the pathway: by sequence model
